# arylsulfatase A
KEGG ortholog K01134
Symbol: ARSA
EC: 3.1.6.8

Reactions catalysed:
* Sulfatide + H2O <=> Galactosylceramide + Sulfate (R04856)
* Lactosylceramide sulfate + H2O <=> Lactosylceramide + Sulfate (R12961)

Pathways:
* Sphingolipid metabolism (map00600)
* Metabolic pathways (map01100)
* Lysosome (map04142)

Diseases:
* Metachromatic leukodystrophy (H00127)
* Sphingolipidosis (H00423)

Functional classification:
* Enzymes > 3. Hydrolases > 3.1  Acting on ester bonds > 3.1.6  Sulfuric-ester hydrolases > 3.1.6.8  cerebroside-sulfatase

Genes in model organisms:
* Homo sapiens (human): ARSA
* Mus musculus (house mouse): Arsa
* Rattus norvegicus (rat): Arsa
* Danio rerio (zebrafish): arsa

Cross-references:
* COG: COG3119
* GO: 0004098

References:
* Stein C et al. Cloning and expression of human arylsulfatase A. J Biol Chem 264:1252-9 (1989) PMID:2562955
